Drug: L-Methylephedrine hydrochloride (JAN)
KEGG drug D01952

Properties:
Formula: C11H17NO. HCl
Exact mass: 215.1077
Mol weight: 215.72

Efficacy:
Bronchodilator, Adrenergic receptor agonist

Targets:
ADRA1
ADRA2
ADRB

Pathways of the targets:
Neuroactive ligand-receptor interaction (hsa04080)
Vascular smooth muscle contraction (hsa04270)
Salivary secretion (hsa04970)

Class:
Cardiovascular agent
DG01456  Adrenergic receptor agonist

Classification:
Drug groups > Cardiovascular agent > DG01456  Adrenergic receptor agonist > DG01229  Methylephedrine
Target-based classification of drugs > G Protein-coupled receptors > Rhodopsin family > Adrenaline > ADRA1
Target-based classification of drugs > G Protein-coupled receptors > Rhodopsin family > Adrenaline > ADRA2
Target-based classification of drugs > G Protein-coupled receptors > Rhodopsin family > Adrenaline > ADRB

Comment:
Phenethylamine derivative
Chemical structure group: DG01229
Product (DG01229): D02109<JP>

Cross-references:
CAS: 38455-90-2
PubChem: 7849014
LigandBox: D01952
J-GLOBAL: J299.262K
